Mitochondria in Renal Ischemia–Reperfusion Injury: From Mechanisms to Therapeutics
Mitochondria in Renal Ischemia–Reperfusion Injury: From Mechanisms to Therapeutics. Yijun Pan, et al. Biomedicines. 2026 Feb;14(2). PMC12937674, F2

Upon activation by the AMPK/SIRT1 signaling pathway, PGC-1α functions as a transcriptional coactivator to upregulate the expression of key transcription factors, including NRF1, NRF2, ERRα, TFEB and TFAM, thereby collectively promoting mitochondrial biogenesis. PGC-1α: peroxisome proliferator–activated receptor-γ coactivator-1α; NRF1/2: nuclear respiratory factor-1/2; ERRα: estrogen-related receptor-α; TFAM: mitochondrial transcription factor A; TFEB: transcription factor EB. Additional mechanistic note: AMPK→SIRT1 deacetylation of PGC-1α promotes NRF1/2–TFAM-driven mtDNA replication and OXPHOS gene expression, while inflammatory signaling can suppress this biogenesis checkpoint

Candidate Homo sapiens genes, from OCR of the figure and alias matching: NRF1, TFAM, SIRT1, TFEB
Candidate Mus musculus genes, from OCR of the figure and alias matching: Nrf1, Tfam, Sirt1, Tfeb
